Pseudoaphakia
Organism: Homo sapiens
Source: DisGeNet, disease

Members (22):
AKR1B1, ALDH3A1, ATM, ATP2B1, COL2A1, CRYAA, CRYAB, CRYBB1, CRYGC, CRYGD, CRYGS, ERCC6, GALK1, GJA8, LIM2, MIP, NDRG2, PITX3, SLC33A1, SLC4A4, TDRD7, VIM